Level of organisation: Cellular
Cell type: T cell
Organ: immune system
Component: process negative regulation of DNA binding (GO:0043392), object protein-DNA complex (GO:0032993), action decreased
Upstream events: Blockade of STAT5 phosphorylation
Downstream events: Suppression of IL-4 production
Taxa (evidence): Homo sapiens (high), Mus musculoides (high)
Life stages: All life stages (high)
Sex: Unspecific (high)

Name: Suppression of STAT5 binding to cytokine gene promoters
Key event 1717, AOP-Wiki

Part of:
- Inhibition of JAK3 leading to impairment of T-Cell Dependent Antibody Response (AOP 315, as key event)

How it works:
IL-2 and other cytokines rapidly activate JAK1 and JAK3 (Beadling, et al. 1994) in peripheral blood lymphocytes. The activation of JAK kinases and STAT proteins by IL-2 and IFN-α does not include the T cell antigen receptor in human T lymphocytes (Beadling, et al. 1994). After activation of JAKs, latent STAT transcription factors induce dimeric STAT proteins (Gaffen, et al. 1995). These proteins then translocate to the nucleus, where they bind to and regulate the transcriptional activation of the promoters of target genes. Dimeric STAT proteins can bind to the palindromic gamma interferon-activated (GAS) sequence TTCNmGAA, where m is 3 for all the STATs, except STAT6. The latter can additionally bind to GAS motifs. The m for STAT6 denotes 4 (Darnell 1997, Decker, et al. 1997, Ihle 1996, Leonard and O'Shea 1998).

How it is measured or detected:
EMSA using nuclear extracts and specific oligonucleotides, including transcription factor binding sites, such as cytokine-inducible SH2-containing protein (CIS) gene promoters, are useful to evaluate DNA binding activity (Johnston, et al. 1995). Activated STAT5 binds to specific DNA-probes in splenocytes (Liu, et al. 2010). A cell-permeable non-peptidic nicotinoyl hydrazone compound inhibited IFN-α-stimulated STAT5 tyrosine phosphorylation in Daudi cells, but not STAT1 or STAT3 (Muller, et al. 2008).
Nuclear extracts were prepared from untreated YT cells or cells treated with recombinant IL-2 (2 nM) for 30 min at 37°C. EMSA was performed using glycerol-containing 5% polyacrylamide gels (29:1) containing 0.5× Tris-borate-EDTA buffer. For supershift assays, nuclear extracts were preincubated for 10 min with antibodies against STAT5. Oligonucleotide sequences from PRRIFV have been used as probes (Maeshima, et al. 2012). Other authors described a supershift ESMA that involved preincubating whole-cell extract with 3 μL of pan-STAT5 antiserum that recognizes both STAT5a and STAT5b. Electrophoresis was carried out at room temperature using 5% or 6% polyacrylamide gels (Heidt, et al. 2010).

Taxonomic applicability:
STAT5 is expressed in hematopoietic cells, such as T and B cells from humans, rodents, and other mammalian species (Gilmour, et al. 1995).

References:
Beadling C, Guschin D, Witthuhn BA, Ziemiecki A, Ihle JN, Kerr IM, Cantrell DA. 1994. Activation of JAK kinases and STAT proteins by interleukin-2 and interferon alpha, but not the T cell antigen receptor, in human T lymphocytes. EMBO J 13:5605-5615.
Darnell JE, Jr. 1997. STATs and gene regulation. Science 277:1630-1635.
Decker T, Kovarik P, Meinke A. 1997. GAS elements: a few nucleotides with a major impact on cytokine-induced gene expression. J Interferon Cytokine Res 17:121-134. DOI: 10.1089/jir.1997.17.121.
Gaffen SL, Lai SY, Xu W, Gouilleux F, Groner B, Goldsmith MA, Greene WC. 1995. Signaling through the interleukin 2 receptor beta chain activates a STAT-5-like DNA-binding activity. Proc Natl Acad Sci U S A 92:7192-7196.
Gilmour KC, Pine R, Reich NC. 1995. Interleukin 2 activates STAT5 transcription factor (mammary gland factor) and specific gene expression in T lymphocytes. Proc Natl Acad Sci U S A 92:10772-10776. DOI: 10.1073/pnas.92.23.10772.
Heidt S, Roelen DL, Eijsink C, Eikmans M, van Kooten C, Claas FH, Mulder A. 2010. Calcineurin inhibitors affect B cell antibody responses indirectly by interfering with T cell help. Clin Exp Immunol 159:199-207. DOI: 10.1111/j.1365-2249.2009.04051.x.
Ihle JN. 1996. STATs: signal transducers and activators of transcription. Cell 84:331-334.
Johnston JA, Bacon CM, Finbloom DS, Rees RC, Kaplan D, Shibuya K, Ortaldo JR, Gupta S, Chen YQ, Giri JD, et al. 1995. Tyrosine phosphorylation and activation of STAT5, STAT3, and Janus kinases by interleukins 2 and 15. Proc Natl Acad Sci U S A 92:8705-8709.
Leonard WJ, O'Shea JJ. 1998. Jaks and STATs: biological implications. Annu Rev Immunol 16:293-322. DOI: 10.1146/annurev.immunol.16.1.293.
Liu J, Yoshida Y, Kunugita N, Noguchi J, Sugiura T, Ding N, Arashidani K, Fujimaki H, Yamashita U. 2010. Thymocytes are activated by toluene inhalation through the transcription factors NF-kappaB, STAT5 and NF-AT. J Appl Toxicol 30:656-660. DOI: 10.1002/jat.1536.
Maeshima K, Yamaoka K, Kubo S, Nakano K, Iwata S, Saito K, Ohishi M, Miyahara H, Tanaka S, Ishii K, Yoshimatsu H, Tanaka Y. 2012. The JAK inhibitor tofacitinib regulates synovitis through inhibition of interferon-gamma and interleukin-17 production by human CD4+ T cells. Arthritis Rheum 64:1790-1798. DOI: 10.1002/art.34329.
Muller J, Sperl B, Reindl W, Kiessling A, Berg T. 2008. Discovery of chromone-based inhibitors of the transcription factor STAT5. Chembiochem 9:723-727. DOI: 10.1002/cbic.200700701.